Complex: DRS2-CDC50 P4-ATPase complex
Organism: Saccharomyces cerevisiae S288C
Complex Portal accession: CPX-1018
Also called: Aminophospholipid translocase complex; APLT complex; DRS2-CDC50 phospholipid flippase complex

A membrane pump which actively translocates, or flips, phospholipids across cell membranes from the exoplasmic to the cytoplasmic leaflet of the lipid bilayer. This generates and maintains membrane lipid asymmetry, a property essential for a wide variety of cellular processes such as vesicle budding and intracellular vesicle trafficking. Transport is accomplished by cyclic changes between two main enzyme conformations, during which the DRS2 ATPase is phosphorylated by ATP at a conserved aspartate residue (Asp-560) and subsequently dephosphorylated. These processes are coupled to vectorial transport and counter-transport by a controlled opening and closing of cytoplasmic and exoplasmic pathways, which give access to the ion-binding sites that are buried inside the membrane-spanning region of the pump

Properties: The membrane domain of DRS2 serves as the pathway for translocation of lipid substrates across cell membranes and is predicted to contain 10 transmembrane segments. CDC50 is a membrane glycoprotein and appears to contact DRS2 at multiple sites to promote correct protein folding, exit of the P4-ATPase complex from the endoplasmic reticulum, and formation of a functionally active flippase complex.

Gene Ontology: ATP binding (GO:0005524); ATPase-coupled intramembrane lipid transporter activity (GO:0140326); phospholipid-translocating ATPase complex (GO:1990531); phospholipid translocation (GO:0045332)

Components:
1. CDC50 (Phospholipid-transporting ATPase accessory subunit CDC50, UniProt P25656)
2. DRS2 (Phospholipid-transporting ATPase DRS2, UniProt P39524)

EC: 3.6.3.1
Evidence: physical interaction evidence used in manual assertion (ECO:0000353); intact:EBI-13642102
References: PMID 27458383